Regulatory role of CBD in intestinal function
The dual roles of natural cannabidiol in combating oxidative stress and inflammation: A potential intestinal guardian. Biguang Lv, et al. Redox Biol. 2026 Apr;91(NA). PMC12927106, F5

The regulatory role of CBD in intestinal function. CBD exerts antioxidant and anti-inflammatory effects in the gut by activating the Nrf2 pathway and suppressing NF-κB activity. Its ability to maintain intestinal redox homeostasis prevents oxidative stress-induced shifts from strict anaerobes to aerotolerant or facultative bacterial species. The SCFAs produced by strict anaerobes enhance the intestinal barrier and provide benefits in controlling ROS generation and mitigating inflammation. Furthermore, through stimulation of the CB1 receptor, CBD promotes the expression of tight junction proteins, thereby reducing intestinal permeability. When facultative anaerobes release LPS, it translocates across the compromised barrier, triggering the production of ROS and pro-inflammatory cytokines (TNF-α, IL-6, IL-8) – a key driver of IBD. These inflammatory mediators may subsequently enter the portal vein and systemic circulation during intestinal nutrient absorption, potentially initiating inflammation in distant tissues or organs. CBD, cannabidiol; CB1, cannabinoid receptor 1; NOX1, NADPH oxidases 1; ROS, reactive oxygen species; O2−•, superoxide; H2O2, hydrogen peroxide; PUFAs, polyunsaturated fatty acids; LPS, lipopolysaccharide; SOD, superoxide dismutase; HO-1, heme oxygenase-1; NQO1, NAD(P)H:quinone oxidoreductase 1; SCFAs, short-chain fatty acids; IBD, inflammatory bowel disease; TNF-α: tumor necrosis factor-alpha; IL-6, interleukin-6; IL-8, interleukin-8. Closed arrows indicate inhibition; open arrows indicate activation

Possible Mus musculus genes, matched automatically to the figure's text: Nox1, Rac1, Il1
